4-(5-benzo(1,3)dioxol-5-yl-4-pyridin-2-yl-1H-imidazol-2-yl)benzamide (part 87 of 119)
Homo sapiens, Comparative Toxicogenomics Database, MeSH C459179

- [NOG protein co-treated with p-Chloromercuribenzoic Acid co-treated with dorsomorphin co-treated with 4-(5-benzo(1,3)dioxol-5-yl-4-pyridin-2-yl-1H-imidazol-2-yl)benzamide] results in decreased expression of WIF1 mRNA (PMID 27188386)
- [NOG protein co-treated with p-Chloromercuribenzoic Acid co-treated with dorsomorphin co-treated with 4-(5-benzo(1,3)dioxol-5-yl-4-pyridin-2-yl-1H-imidazol-2-yl)benzamide] results in decreased expression of WNT5B mRNA (PMID 27188386)
- [NOG protein co-treated with p-Chloromercuribenzoic Acid co-treated with dorsomorphin co-treated with 4-(5-benzo(1,3)dioxol-5-yl-4-pyridin-2-yl-1H-imidazol-2-yl)benzamide] results in decreased expression of WSCD1 mRNA (PMID 27188386)
- [NOG protein co-treated with p-Chloromercuribenzoic Acid co-treated with dorsomorphin co-treated with 4-(5-benzo(1,3)dioxol-5-yl-4-pyridin-2-yl-1H-imidazol-2-yl)benzamide] results in decreased expression of XPNPEP3 mRNA (PMID 27188386)
- [NOG protein co-treated with p-Chloromercuribenzoic Acid co-treated with dorsomorphin co-treated with 4-(5-benzo(1,3)dioxol-5-yl-4-pyridin-2-yl-1H-imidazol-2-yl)benzamide] results in decreased expression of ZBTB16 mRNA (PMID 27188386)
- [NOG protein co-treated with p-Chloromercuribenzoic Acid co-treated with dorsomorphin co-treated with 4-(5-benzo(1,3)dioxol-5-yl-4-pyridin-2-yl-1H-imidazol-2-yl)benzamide] results in decreased expression of ZDHHC2 mRNA (PMID 27188386)
- [NOG protein co-treated with p-Chloromercuribenzoic Acid co-treated with dorsomorphin co-treated with 4-(5-benzo(1,3)dioxol-5-yl-4-pyridin-2-yl-1H-imidazol-2-yl)benzamide] results in decreased expression of ZEB2 mRNA (PMID 27188386)
- [NOG protein co-treated with p-Chloromercuribenzoic Acid co-treated with dorsomorphin co-treated with 4-(5-benzo(1,3)dioxol-5-yl-4-pyridin-2-yl-1H-imidazol-2-yl)benzamide] results in decreased expression of ZFP14 mRNA (PMID 27188386)
- [NOG protein co-treated with p-Chloromercuribenzoic Acid co-treated with dorsomorphin co-treated with 4-(5-benzo(1,3)dioxol-5-yl-4-pyridin-2-yl-1H-imidazol-2-yl)benzamide] results in decreased expression of ZFPM2 mRNA (PMID 27188386)
- [NOG protein co-treated with p-Chloromercuribenzoic Acid co-treated with dorsomorphin co-treated with 4-(5-benzo(1,3)dioxol-5-yl-4-pyridin-2-yl-1H-imidazol-2-yl)benzamide] results in decreased expression of ZFR2 mRNA (PMID 27188386)
- [NOG protein co-treated with p-Chloromercuribenzoic Acid co-treated with dorsomorphin co-treated with 4-(5-benzo(1,3)dioxol-5-yl-4-pyridin-2-yl-1H-imidazol-2-yl)benzamide] results in decreased expression of ZHX1 mRNA (PMID 27188386)
- [NOG protein co-treated with p-Chloromercuribenzoic Acid co-treated with dorsomorphin co-treated with 4-(5-benzo(1,3)dioxol-5-yl-4-pyridin-2-yl-1H-imidazol-2-yl)benzamide] results in decreased expression of ZIC1 mRNA (PMID 27188386)
- [NOG protein co-treated with p-Chloromercuribenzoic Acid co-treated with dorsomorphin co-treated with 4-(5-benzo(1,3)dioxol-5-yl-4-pyridin-2-yl-1H-imidazol-2-yl)benzamide] results in decreased expression of ZIC5 mRNA (PMID 27188386)
- [NOG protein co-treated with p-Chloromercuribenzoic Acid co-treated with dorsomorphin co-treated with 4-(5-benzo(1,3)dioxol-5-yl-4-pyridin-2-yl-1H-imidazol-2-yl)benzamide] results in decreased expression of ZNF174 mRNA (PMID 27188386)
- [NOG protein co-treated with p-Chloromercuribenzoic Acid co-treated with dorsomorphin co-treated with 4-(5-benzo(1,3)dioxol-5-yl-4-pyridin-2-yl-1H-imidazol-2-yl)benzamide] results in decreased expression of ZNF214 mRNA (PMID 27188386)
- [NOG protein co-treated with p-Chloromercuribenzoic Acid co-treated with dorsomorphin co-treated with 4-(5-benzo(1,3)dioxol-5-yl-4-pyridin-2-yl-1H-imidazol-2-yl)benzamide] results in decreased expression of ZNF287 mRNA (PMID 27188386)
- [NOG protein co-treated with p-Chloromercuribenzoic Acid co-treated with dorsomorphin co-treated with 4-(5-benzo(1,3)dioxol-5-yl-4-pyridin-2-yl-1H-imidazol-2-yl)benzamide] results in decreased expression of ZNF382 mRNA (PMID 27188386)
- [NOG protein co-treated with p-Chloromercuribenzoic Acid co-treated with dorsomorphin co-treated with 4-(5-benzo(1,3)dioxol-5-yl-4-pyridin-2-yl-1H-imidazol-2-yl)benzamide] results in decreased expression of ZNF385B mRNA (PMID 27188386)
- [NOG protein co-treated with p-Chloromercuribenzoic Acid co-treated with dorsomorphin co-treated with 4-(5-benzo(1,3)dioxol-5-yl-4-pyridin-2-yl-1H-imidazol-2-yl)benzamide] results in decreased expression of ZNF385D mRNA (PMID 27188386)
- [NOG protein co-treated with p-Chloromercuribenzoic Acid co-treated with dorsomorphin co-treated with 4-(5-benzo(1,3)dioxol-5-yl-4-pyridin-2-yl-1H-imidazol-2-yl)benzamide] results in decreased expression of ZNF436-AS1 mRNA (PMID 27188386)
- [NOG protein co-treated with p-Chloromercuribenzoic Acid co-treated with dorsomorphin co-treated with 4-(5-benzo(1,3)dioxol-5-yl-4-pyridin-2-yl-1H-imidazol-2-yl)benzamide] results in decreased expression of ZNF521 mRNA (PMID 27188386)
- [NOG protein co-treated with p-Chloromercuribenzoic Acid co-treated with dorsomorphin co-treated with 4-(5-benzo(1,3)dioxol-5-yl-4-pyridin-2-yl-1H-imidazol-2-yl)benzamide] results in decreased expression of ZNF599 mRNA (PMID 27188386)
- [NOG protein co-treated with p-Chloromercuribenzoic Acid co-treated with dorsomorphin co-treated with 4-(5-benzo(1,3)dioxol-5-yl-4-pyridin-2-yl-1H-imidazol-2-yl)benzamide] results in decreased expression of ZNF704 mRNA (PMID 27188386)
- [NOG protein co-treated with p-Chloromercuribenzoic Acid co-treated with dorsomorphin co-treated with 4-(5-benzo(1,3)dioxol-5-yl-4-pyridin-2-yl-1H-imidazol-2-yl)benzamide] results in decreased expression of ZSCAN12 mRNA (PMID 27188386)
- [NOG protein co-treated with p-Chloromercuribenzoic Acid co-treated with dorsomorphin co-treated with 4-(5-benzo(1,3)dioxol-5-yl-4-pyridin-2-yl-1H-imidazol-2-yl)benzamide] results in decreased expression of ZSCAN31 mRNA (PMID 27188386)
- [NOG protein co-treated with p-Chloromercuribenzoic Acid co-treated with dorsomorphin co-treated with 4-(5-benzo(1,3)dioxol-5-yl-4-pyridin-2-yl-1H-imidazol-2-yl)benzamide] results in increased expression of NOL3 mRNA (PMID 27188386)
- [NOG protein co-treated with p-Chloromercuribenzoic Acid co-treated with dorsomorphin co-treated with 4-(5-benzo(1,3)dioxol-5-yl-4-pyridin-2-yl-1H-imidazol-2-yl)benzamide] results in increased expression of NQO1 mRNA (PMID 27188386)
- [NOG protein co-treated with p-Chloromercuribenzoic Acid co-treated with dorsomorphin co-treated with 4-(5-benzo(1,3)dioxol-5-yl-4-pyridin-2-yl-1H-imidazol-2-yl)benzamide] results in increased expression of NXPE3 mRNA (PMID 27188386)
- [NOG protein co-treated with p-Chloromercuribenzoic Acid co-treated with dorsomorphin co-treated with 4-(5-benzo(1,3)dioxol-5-yl-4-pyridin-2-yl-1H-imidazol-2-yl)benzamide] results in increased expression of OVOL1 mRNA (PMID 27188386)
- [NOG protein co-treated with p-Chloromercuribenzoic Acid co-treated with dorsomorphin co-treated with 4-(5-benzo(1,3)dioxol-5-yl-4-pyridin-2-yl-1H-imidazol-2-yl)benzamide] results in increased expression of PALLD mRNA (PMID 27188386)
- [NOG protein co-treated with p-Chloromercuribenzoic Acid co-treated with dorsomorphin co-treated with 4-(5-benzo(1,3)dioxol-5-yl-4-pyridin-2-yl-1H-imidazol-2-yl)benzamide] results in increased expression of PANX2 mRNA (PMID 27188386)
- [NOG protein co-treated with p-Chloromercuribenzoic Acid co-treated with dorsomorphin co-treated with 4-(5-benzo(1,3)dioxol-5-yl-4-pyridin-2-yl-1H-imidazol-2-yl)benzamide] results in increased expression of PAX7 mRNA (PMID 27188386)
- [NOG protein co-treated with p-Chloromercuribenzoic Acid co-treated with dorsomorphin co-treated with 4-(5-benzo(1,3)dioxol-5-yl-4-pyridin-2-yl-1H-imidazol-2-yl)benzamide] results in increased expression of PCDHB7 mRNA (PMID 27188386)
- [NOG protein co-treated with p-Chloromercuribenzoic Acid co-treated with dorsomorphin co-treated with 4-(5-benzo(1,3)dioxol-5-yl-4-pyridin-2-yl-1H-imidazol-2-yl)benzamide] results in increased expression of PELO mRNA (PMID 27188386)
- [NOG protein co-treated with p-Chloromercuribenzoic Acid co-treated with dorsomorphin co-treated with 4-(5-benzo(1,3)dioxol-5-yl-4-pyridin-2-yl-1H-imidazol-2-yl)benzamide] results in increased expression of PERP mRNA (PMID 27188386)
- [NOG protein co-treated with p-Chloromercuribenzoic Acid co-treated with dorsomorphin co-treated with 4-(5-benzo(1,3)dioxol-5-yl-4-pyridin-2-yl-1H-imidazol-2-yl)benzamide] results in increased expression of PHLDA2 mRNA (PMID 27188386)
- [NOG protein co-treated with p-Chloromercuribenzoic Acid co-treated with dorsomorphin co-treated with 4-(5-benzo(1,3)dioxol-5-yl-4-pyridin-2-yl-1H-imidazol-2-yl)benzamide] results in increased expression of PIR mRNA (PMID 27188386)
- [NOG protein co-treated with p-Chloromercuribenzoic Acid co-treated with dorsomorphin co-treated with 4-(5-benzo(1,3)dioxol-5-yl-4-pyridin-2-yl-1H-imidazol-2-yl)benzamide] results in increased expression of PKD1L2 mRNA (PMID 27188386)
- [NOG protein co-treated with p-Chloromercuribenzoic Acid co-treated with dorsomorphin co-treated with 4-(5-benzo(1,3)dioxol-5-yl-4-pyridin-2-yl-1H-imidazol-2-yl)benzamide] results in increased expression of PKP2 mRNA (PMID 27188386)
- [NOG protein co-treated with p-Chloromercuribenzoic Acid co-treated with dorsomorphin co-treated with 4-(5-benzo(1,3)dioxol-5-yl-4-pyridin-2-yl-1H-imidazol-2-yl)benzamide] results in increased expression of PLA2G4A mRNA (PMID 27188386)
- [NOG protein co-treated with p-Chloromercuribenzoic Acid co-treated with dorsomorphin co-treated with 4-(5-benzo(1,3)dioxol-5-yl-4-pyridin-2-yl-1H-imidazol-2-yl)benzamide] results in increased expression of PLK2 mRNA (PMID 27188386)
- [NOG protein co-treated with p-Chloromercuribenzoic Acid co-treated with dorsomorphin co-treated with 4-(5-benzo(1,3)dioxol-5-yl-4-pyridin-2-yl-1H-imidazol-2-yl)benzamide] results in increased expression of PMAIP1 mRNA (PMID 27188386)
- [NOG protein co-treated with p-Chloromercuribenzoic Acid co-treated with dorsomorphin co-treated with 4-(5-benzo(1,3)dioxol-5-yl-4-pyridin-2-yl-1H-imidazol-2-yl)benzamide] results in increased expression of PPM1D mRNA (PMID 27188386)
- [NOG protein co-treated with p-Chloromercuribenzoic Acid co-treated with dorsomorphin co-treated with 4-(5-benzo(1,3)dioxol-5-yl-4-pyridin-2-yl-1H-imidazol-2-yl)benzamide] results in increased expression of PPP1R15A mRNA (PMID 27188386)
- [NOG protein co-treated with p-Chloromercuribenzoic Acid co-treated with dorsomorphin co-treated with 4-(5-benzo(1,3)dioxol-5-yl-4-pyridin-2-yl-1H-imidazol-2-yl)benzamide] results in increased expression of PRDM1 mRNA (PMID 27188386)
- [NOG protein co-treated with p-Chloromercuribenzoic Acid co-treated with dorsomorphin co-treated with 4-(5-benzo(1,3)dioxol-5-yl-4-pyridin-2-yl-1H-imidazol-2-yl)benzamide] results in increased expression of PRDM5 mRNA (PMID 27188386)
- [NOG protein co-treated with p-Chloromercuribenzoic Acid co-treated with dorsomorphin co-treated with 4-(5-benzo(1,3)dioxol-5-yl-4-pyridin-2-yl-1H-imidazol-2-yl)benzamide] results in increased expression of PRDX1 mRNA (PMID 27188386)
- [NOG protein co-treated with p-Chloromercuribenzoic Acid co-treated with dorsomorphin co-treated with 4-(5-benzo(1,3)dioxol-5-yl-4-pyridin-2-yl-1H-imidazol-2-yl)benzamide] results in increased expression of PRKCH mRNA (PMID 27188386)
- [NOG protein co-treated with p-Chloromercuribenzoic Acid co-treated with dorsomorphin co-treated with 4-(5-benzo(1,3)dioxol-5-yl-4-pyridin-2-yl-1H-imidazol-2-yl)benzamide] results in increased expression of PSMA5 mRNA (PMID 27188386)
- [NOG protein co-treated with p-Chloromercuribenzoic Acid co-treated with dorsomorphin co-treated with 4-(5-benzo(1,3)dioxol-5-yl-4-pyridin-2-yl-1H-imidazol-2-yl)benzamide] results in increased expression of PSMD11 mRNA (PMID 27188386)
- [NOG protein co-treated with p-Chloromercuribenzoic Acid co-treated with dorsomorphin co-treated with 4-(5-benzo(1,3)dioxol-5-yl-4-pyridin-2-yl-1H-imidazol-2-yl)benzamide] results in increased expression of PSME4 mRNA (PMID 27188386)
- [NOG protein co-treated with p-Chloromercuribenzoic Acid co-treated with dorsomorphin co-treated with 4-(5-benzo(1,3)dioxol-5-yl-4-pyridin-2-yl-1H-imidazol-2-yl)benzamide] results in increased expression of PSPH mRNA (PMID 27188386)
- [NOG protein co-treated with p-Chloromercuribenzoic Acid co-treated with dorsomorphin co-treated with 4-(5-benzo(1,3)dioxol-5-yl-4-pyridin-2-yl-1H-imidazol-2-yl)benzamide] results in increased expression of PVT1 mRNA (PMID 27188386)
- [NOG protein co-treated with p-Chloromercuribenzoic Acid co-treated with dorsomorphin co-treated with 4-(5-benzo(1,3)dioxol-5-yl-4-pyridin-2-yl-1H-imidazol-2-yl)benzamide] results in increased expression of PWWP2B mRNA (PMID 27188386)
- [NOG protein co-treated with p-Chloromercuribenzoic Acid co-treated with dorsomorphin co-treated with 4-(5-benzo(1,3)dioxol-5-yl-4-pyridin-2-yl-1H-imidazol-2-yl)benzamide] results in increased expression of PXDC1 mRNA (PMID 27188386)
- [NOG protein co-treated with p-Chloromercuribenzoic Acid co-treated with dorsomorphin co-treated with 4-(5-benzo(1,3)dioxol-5-yl-4-pyridin-2-yl-1H-imidazol-2-yl)benzamide] results in increased expression of RAB17 mRNA (PMID 27188386)
- [NOG protein co-treated with p-Chloromercuribenzoic Acid co-treated with dorsomorphin co-treated with 4-(5-benzo(1,3)dioxol-5-yl-4-pyridin-2-yl-1H-imidazol-2-yl)benzamide] results in increased expression of RAB20 mRNA (PMID 27188386)
- [NOG protein co-treated with p-Chloromercuribenzoic Acid co-treated with dorsomorphin co-treated with 4-(5-benzo(1,3)dioxol-5-yl-4-pyridin-2-yl-1H-imidazol-2-yl)benzamide] results in increased expression of RBM11 mRNA (PMID 27188386)
- [NOG protein co-treated with p-Chloromercuribenzoic Acid co-treated with dorsomorphin co-treated with 4-(5-benzo(1,3)dioxol-5-yl-4-pyridin-2-yl-1H-imidazol-2-yl)benzamide] results in increased expression of RBM47 mRNA (PMID 27188386)
- [NOG protein co-treated with p-Chloromercuribenzoic Acid co-treated with dorsomorphin co-treated with 4-(5-benzo(1,3)dioxol-5-yl-4-pyridin-2-yl-1H-imidazol-2-yl)benzamide] results in increased expression of RDH12 mRNA (PMID 27188386)
- [NOG protein co-treated with p-Chloromercuribenzoic Acid co-treated with dorsomorphin co-treated with 4-(5-benzo(1,3)dioxol-5-yl-4-pyridin-2-yl-1H-imidazol-2-yl)benzamide] results in increased expression of REV3L mRNA (PMID 27188386)
- [NOG protein co-treated with p-Chloromercuribenzoic Acid co-treated with dorsomorphin co-treated with 4-(5-benzo(1,3)dioxol-5-yl-4-pyridin-2-yl-1H-imidazol-2-yl)benzamide] results in increased expression of RGS7 mRNA (PMID 27188386)
- [NOG protein co-treated with p-Chloromercuribenzoic Acid co-treated with dorsomorphin co-treated with 4-(5-benzo(1,3)dioxol-5-yl-4-pyridin-2-yl-1H-imidazol-2-yl)benzamide] results in increased expression of RPRM mRNA (PMID 27188386)
- [NOG protein co-treated with p-Chloromercuribenzoic Acid co-treated with dorsomorphin co-treated with 4-(5-benzo(1,3)dioxol-5-yl-4-pyridin-2-yl-1H-imidazol-2-yl)benzamide] results in increased expression of S100A10 mRNA (PMID 27188386)
- [NOG protein co-treated with p-Chloromercuribenzoic Acid co-treated with dorsomorphin co-treated with 4-(5-benzo(1,3)dioxol-5-yl-4-pyridin-2-yl-1H-imidazol-2-yl)benzamide] results in increased expression of S100A14 mRNA (PMID 27188386)
- [NOG protein co-treated with p-Chloromercuribenzoic Acid co-treated with dorsomorphin co-treated with 4-(5-benzo(1,3)dioxol-5-yl-4-pyridin-2-yl-1H-imidazol-2-yl)benzamide] results in increased expression of SAMD4A mRNA (PMID 27188386)
- [NOG protein co-treated with p-Chloromercuribenzoic Acid co-treated with dorsomorphin co-treated with 4-(5-benzo(1,3)dioxol-5-yl-4-pyridin-2-yl-1H-imidazol-2-yl)benzamide] results in increased expression of SARS1 mRNA (PMID 27188386)
- [NOG protein co-treated with p-Chloromercuribenzoic Acid co-treated with dorsomorphin co-treated with 4-(5-benzo(1,3)dioxol-5-yl-4-pyridin-2-yl-1H-imidazol-2-yl)benzamide] results in increased expression of SAT1 mRNA (PMID 27188386)
- [NOG protein co-treated with p-Chloromercuribenzoic Acid co-treated with dorsomorphin co-treated with 4-(5-benzo(1,3)dioxol-5-yl-4-pyridin-2-yl-1H-imidazol-2-yl)benzamide] results in increased expression of SBF2 mRNA (PMID 27188386)
- [NOG protein co-treated with p-Chloromercuribenzoic Acid co-treated with dorsomorphin co-treated with 4-(5-benzo(1,3)dioxol-5-yl-4-pyridin-2-yl-1H-imidazol-2-yl)benzamide] results in increased expression of SCARNA17 mRNA (PMID 27188386)
- [NOG protein co-treated with p-Chloromercuribenzoic Acid co-treated with dorsomorphin co-treated with 4-(5-benzo(1,3)dioxol-5-yl-4-pyridin-2-yl-1H-imidazol-2-yl)benzamide] results in increased expression of SCN8A mRNA (PMID 27188386)
- [NOG protein co-treated with p-Chloromercuribenzoic Acid co-treated with dorsomorphin co-treated with 4-(5-benzo(1,3)dioxol-5-yl-4-pyridin-2-yl-1H-imidazol-2-yl)benzamide] results in increased expression of SERPINB9 mRNA (PMID 27188386)
- [NOG protein co-treated with p-Chloromercuribenzoic Acid co-treated with dorsomorphin co-treated with 4-(5-benzo(1,3)dioxol-5-yl-4-pyridin-2-yl-1H-imidazol-2-yl)benzamide] results in increased expression of SERPINE1 mRNA (PMID 27188386)
- [NOG protein co-treated with p-Chloromercuribenzoic Acid co-treated with dorsomorphin co-treated with 4-(5-benzo(1,3)dioxol-5-yl-4-pyridin-2-yl-1H-imidazol-2-yl)benzamide] results in increased expression of SERTAD1 mRNA (PMID 27188386)
- [NOG protein co-treated with p-Chloromercuribenzoic Acid co-treated with dorsomorphin co-treated with 4-(5-benzo(1,3)dioxol-5-yl-4-pyridin-2-yl-1H-imidazol-2-yl)benzamide] results in increased expression of SESN2 mRNA (PMID 27188386)
- [NOG protein co-treated with p-Chloromercuribenzoic Acid co-treated with dorsomorphin co-treated with 4-(5-benzo(1,3)dioxol-5-yl-4-pyridin-2-yl-1H-imidazol-2-yl)benzamide] results in increased expression of SFN mRNA (PMID 27188386)
- [NOG protein co-treated with p-Chloromercuribenzoic Acid co-treated with dorsomorphin co-treated with 4-(5-benzo(1,3)dioxol-5-yl-4-pyridin-2-yl-1H-imidazol-2-yl)benzamide] results in increased expression of SFXN5 mRNA (PMID 27188386)
- [NOG protein co-treated with p-Chloromercuribenzoic Acid co-treated with dorsomorphin co-treated with 4-(5-benzo(1,3)dioxol-5-yl-4-pyridin-2-yl-1H-imidazol-2-yl)benzamide] results in increased expression of SGPP2 mRNA (PMID 27188386)
- [NOG protein co-treated with p-Chloromercuribenzoic Acid co-treated with dorsomorphin co-treated with 4-(5-benzo(1,3)dioxol-5-yl-4-pyridin-2-yl-1H-imidazol-2-yl)benzamide] results in increased expression of SHC1 mRNA (PMID 27188386)
- [NOG protein co-treated with p-Chloromercuribenzoic Acid co-treated with dorsomorphin co-treated with 4-(5-benzo(1,3)dioxol-5-yl-4-pyridin-2-yl-1H-imidazol-2-yl)benzamide] results in increased expression of SHTN1 mRNA (PMID 27188386)
- [NOG protein co-treated with p-Chloromercuribenzoic Acid co-treated with dorsomorphin co-treated with 4-(5-benzo(1,3)dioxol-5-yl-4-pyridin-2-yl-1H-imidazol-2-yl)benzamide] results in increased expression of SIX1 mRNA (PMID 27188386)
- [NOG protein co-treated with p-Chloromercuribenzoic Acid co-treated with dorsomorphin co-treated with 4-(5-benzo(1,3)dioxol-5-yl-4-pyridin-2-yl-1H-imidazol-2-yl)benzamide] results in increased expression of SLC10A4 mRNA (PMID 27188386)
- [NOG protein co-treated with p-Chloromercuribenzoic Acid co-treated with dorsomorphin co-treated with 4-(5-benzo(1,3)dioxol-5-yl-4-pyridin-2-yl-1H-imidazol-2-yl)benzamide] results in increased expression of SLC13A4 mRNA (PMID 27188386)
- [NOG protein co-treated with p-Chloromercuribenzoic Acid co-treated with dorsomorphin co-treated with 4-(5-benzo(1,3)dioxol-5-yl-4-pyridin-2-yl-1H-imidazol-2-yl)benzamide] results in increased expression of SLC22A15 mRNA (PMID 27188386)
- [NOG protein co-treated with p-Chloromercuribenzoic Acid co-treated with dorsomorphin co-treated with 4-(5-benzo(1,3)dioxol-5-yl-4-pyridin-2-yl-1H-imidazol-2-yl)benzamide] results in increased expression of SLC27A2 mRNA (PMID 27188386)
- [NOG protein co-treated with p-Chloromercuribenzoic Acid co-treated with dorsomorphin co-treated with 4-(5-benzo(1,3)dioxol-5-yl-4-pyridin-2-yl-1H-imidazol-2-yl)benzamide] results in increased expression of SLC2A3 mRNA (PMID 27188386)
- [NOG protein co-treated with p-Chloromercuribenzoic Acid co-treated with dorsomorphin co-treated with 4-(5-benzo(1,3)dioxol-5-yl-4-pyridin-2-yl-1H-imidazol-2-yl)benzamide] results in increased expression of SLC30A1 mRNA (PMID 27188386)
- [NOG protein co-treated with p-Chloromercuribenzoic Acid co-treated with dorsomorphin co-treated with 4-(5-benzo(1,3)dioxol-5-yl-4-pyridin-2-yl-1H-imidazol-2-yl)benzamide] results in increased expression of SLC30A2 mRNA (PMID 27188386)
- [NOG protein co-treated with p-Chloromercuribenzoic Acid co-treated with dorsomorphin co-treated with 4-(5-benzo(1,3)dioxol-5-yl-4-pyridin-2-yl-1H-imidazol-2-yl)benzamide] results in increased expression of SLC35G2 mRNA (PMID 27188386)
- [NOG protein co-treated with p-Chloromercuribenzoic Acid co-treated with dorsomorphin co-treated with 4-(5-benzo(1,3)dioxol-5-yl-4-pyridin-2-yl-1H-imidazol-2-yl)benzamide] results in increased expression of SLC38A6 mRNA (PMID 27188386)
- [NOG protein co-treated with p-Chloromercuribenzoic Acid co-treated with dorsomorphin co-treated with 4-(5-benzo(1,3)dioxol-5-yl-4-pyridin-2-yl-1H-imidazol-2-yl)benzamide] results in increased expression of SLC3A2 mRNA (PMID 27188386)
- [NOG protein co-treated with p-Chloromercuribenzoic Acid co-treated with dorsomorphin co-treated with 4-(5-benzo(1,3)dioxol-5-yl-4-pyridin-2-yl-1H-imidazol-2-yl)benzamide] results in increased expression of SLC40A1 mRNA (PMID 27188386)
- [NOG protein co-treated with p-Chloromercuribenzoic Acid co-treated with dorsomorphin co-treated with 4-(5-benzo(1,3)dioxol-5-yl-4-pyridin-2-yl-1H-imidazol-2-yl)benzamide] results in increased expression of SLC6A16 mRNA (PMID 27188386)
- [NOG protein co-treated with p-Chloromercuribenzoic Acid co-treated with dorsomorphin co-treated with 4-(5-benzo(1,3)dioxol-5-yl-4-pyridin-2-yl-1H-imidazol-2-yl)benzamide] results in increased expression of SLC7A11 mRNA (PMID 27188386)
- [NOG protein co-treated with p-Chloromercuribenzoic Acid co-treated with dorsomorphin co-treated with 4-(5-benzo(1,3)dioxol-5-yl-4-pyridin-2-yl-1H-imidazol-2-yl)benzamide] results in increased expression of SLC7A5 mRNA (PMID 27188386)
- [NOG protein co-treated with p-Chloromercuribenzoic Acid co-treated with dorsomorphin co-treated with 4-(5-benzo(1,3)dioxol-5-yl-4-pyridin-2-yl-1H-imidazol-2-yl)benzamide] results in increased expression of SLCO4C1 mRNA (PMID 27188386)
- [NOG protein co-treated with p-Chloromercuribenzoic Acid co-treated with dorsomorphin co-treated with 4-(5-benzo(1,3)dioxol-5-yl-4-pyridin-2-yl-1H-imidazol-2-yl)benzamide] results in increased expression of SLIT2 mRNA (PMID 27188386)
- [NOG protein co-treated with p-Chloromercuribenzoic Acid co-treated with dorsomorphin co-treated with 4-(5-benzo(1,3)dioxol-5-yl-4-pyridin-2-yl-1H-imidazol-2-yl)benzamide] results in increased expression of SMARCA2 mRNA (PMID 27188386)
- [NOG protein co-treated with p-Chloromercuribenzoic Acid co-treated with dorsomorphin co-treated with 4-(5-benzo(1,3)dioxol-5-yl-4-pyridin-2-yl-1H-imidazol-2-yl)benzamide] results in increased expression of SOST mRNA (PMID 27188386)
- [NOG protein co-treated with p-Chloromercuribenzoic Acid co-treated with dorsomorphin co-treated with 4-(5-benzo(1,3)dioxol-5-yl-4-pyridin-2-yl-1H-imidazol-2-yl)benzamide] results in increased expression of SP6 mRNA (PMID 27188386)
- [NOG protein co-treated with p-Chloromercuribenzoic Acid co-treated with dorsomorphin co-treated with 4-(5-benzo(1,3)dioxol-5-yl-4-pyridin-2-yl-1H-imidazol-2-yl)benzamide] results in increased expression of SPP1 mRNA (PMID 27188386)
- [NOG protein co-treated with p-Chloromercuribenzoic Acid co-treated with dorsomorphin co-treated with 4-(5-benzo(1,3)dioxol-5-yl-4-pyridin-2-yl-1H-imidazol-2-yl)benzamide] results in increased expression of SQSTM1 mRNA (PMID 27188386)
- [NOG protein co-treated with p-Chloromercuribenzoic Acid co-treated with dorsomorphin co-treated with 4-(5-benzo(1,3)dioxol-5-yl-4-pyridin-2-yl-1H-imidazol-2-yl)benzamide] results in increased expression of SRXN1 mRNA (PMID 27188386)
- [NOG protein co-treated with p-Chloromercuribenzoic Acid co-treated with dorsomorphin co-treated with 4-(5-benzo(1,3)dioxol-5-yl-4-pyridin-2-yl-1H-imidazol-2-yl)benzamide] results in increased expression of SST mRNA (PMID 27188386)
- [NOG protein co-treated with p-Chloromercuribenzoic Acid co-treated with dorsomorphin co-treated with 4-(5-benzo(1,3)dioxol-5-yl-4-pyridin-2-yl-1H-imidazol-2-yl)benzamide] results in increased expression of STC2 mRNA (PMID 27188386)
- [NOG protein co-treated with p-Chloromercuribenzoic Acid co-treated with dorsomorphin co-treated with 4-(5-benzo(1,3)dioxol-5-yl-4-pyridin-2-yl-1H-imidazol-2-yl)benzamide] results in increased expression of STEAP1B mRNA (PMID 27188386)
- [NOG protein co-treated with p-Chloromercuribenzoic Acid co-treated with dorsomorphin co-treated with 4-(5-benzo(1,3)dioxol-5-yl-4-pyridin-2-yl-1H-imidazol-2-yl)benzamide] results in increased expression of STEAP1 mRNA (PMID 27188386)
- [NOG protein co-treated with p-Chloromercuribenzoic Acid co-treated with dorsomorphin co-treated with 4-(5-benzo(1,3)dioxol-5-yl-4-pyridin-2-yl-1H-imidazol-2-yl)benzamide] results in increased expression of STK17A mRNA (PMID 27188386)
- [NOG protein co-treated with p-Chloromercuribenzoic Acid co-treated with dorsomorphin co-treated with 4-(5-benzo(1,3)dioxol-5-yl-4-pyridin-2-yl-1H-imidazol-2-yl)benzamide] results in increased expression of STS mRNA (PMID 27188386)
- [NOG protein co-treated with p-Chloromercuribenzoic Acid co-treated with dorsomorphin co-treated with 4-(5-benzo(1,3)dioxol-5-yl-4-pyridin-2-yl-1H-imidazol-2-yl)benzamide] results in increased expression of STX3 mRNA (PMID 27188386)
- [NOG protein co-treated with p-Chloromercuribenzoic Acid co-treated with dorsomorphin co-treated with 4-(5-benzo(1,3)dioxol-5-yl-4-pyridin-2-yl-1H-imidazol-2-yl)benzamide] results in increased expression of STYK1 mRNA (PMID 27188386)
- [NOG protein co-treated with p-Chloromercuribenzoic Acid co-treated with dorsomorphin co-treated with 4-(5-benzo(1,3)dioxol-5-yl-4-pyridin-2-yl-1H-imidazol-2-yl)benzamide] results in increased expression of SULT1A1 mRNA (PMID 27188386)
- [NOG protein co-treated with p-Chloromercuribenzoic Acid co-treated with dorsomorphin co-treated with 4-(5-benzo(1,3)dioxol-5-yl-4-pyridin-2-yl-1H-imidazol-2-yl)benzamide] results in increased expression of SULT1A2 mRNA (PMID 27188386)
- [NOG protein co-treated with p-Chloromercuribenzoic Acid co-treated with dorsomorphin co-treated with 4-(5-benzo(1,3)dioxol-5-yl-4-pyridin-2-yl-1H-imidazol-2-yl)benzamide] results in increased expression of SYNE1 mRNA (PMID 27188386)
- [NOG protein co-treated with p-Chloromercuribenzoic Acid co-treated with dorsomorphin co-treated with 4-(5-benzo(1,3)dioxol-5-yl-4-pyridin-2-yl-1H-imidazol-2-yl)benzamide] results in increased expression of SYT2 mRNA (PMID 27188386)
- [NOG protein co-treated with p-Chloromercuribenzoic Acid co-treated with dorsomorphin co-treated with 4-(5-benzo(1,3)dioxol-5-yl-4-pyridin-2-yl-1H-imidazol-2-yl)benzamide] results in increased expression of TACSTD2 mRNA (PMID 27188386)
- [NOG protein co-treated with p-Chloromercuribenzoic Acid co-treated with dorsomorphin co-treated with 4-(5-benzo(1,3)dioxol-5-yl-4-pyridin-2-yl-1H-imidazol-2-yl)benzamide] results in increased expression of TDO2 mRNA (PMID 27188386)
- [NOG protein co-treated with p-Chloromercuribenzoic Acid co-treated with dorsomorphin co-treated with 4-(5-benzo(1,3)dioxol-5-yl-4-pyridin-2-yl-1H-imidazol-2-yl)benzamide] results in increased expression of TES mRNA (PMID 27188386)
- [NOG protein co-treated with p-Chloromercuribenzoic Acid co-treated with dorsomorphin co-treated with 4-(5-benzo(1,3)dioxol-5-yl-4-pyridin-2-yl-1H-imidazol-2-yl)benzamide] results in increased expression of TEX19 mRNA (PMID 27188386)
- [NOG protein co-treated with p-Chloromercuribenzoic Acid co-treated with dorsomorphin co-treated with 4-(5-benzo(1,3)dioxol-5-yl-4-pyridin-2-yl-1H-imidazol-2-yl)benzamide] results in increased expression of TFAP2A mRNA (PMID 27188386)
- [NOG protein co-treated with p-Chloromercuribenzoic Acid co-treated with dorsomorphin co-treated with 4-(5-benzo(1,3)dioxol-5-yl-4-pyridin-2-yl-1H-imidazol-2-yl)benzamide] results in increased expression of TFE3 mRNA (PMID 27188386)
- [NOG protein co-treated with p-Chloromercuribenzoic Acid co-treated with dorsomorphin co-treated with 4-(5-benzo(1,3)dioxol-5-yl-4-pyridin-2-yl-1H-imidazol-2-yl)benzamide] results in increased expression of TFPI mRNA (PMID 27188386)
- [NOG protein co-treated with p-Chloromercuribenzoic Acid co-treated with dorsomorphin co-treated with 4-(5-benzo(1,3)dioxol-5-yl-4-pyridin-2-yl-1H-imidazol-2-yl)benzamide] results in increased expression of THBS1 mRNA (PMID 27188386)
- [NOG protein co-treated with p-Chloromercuribenzoic Acid co-treated with dorsomorphin co-treated with 4-(5-benzo(1,3)dioxol-5-yl-4-pyridin-2-yl-1H-imidazol-2-yl)benzamide] results in increased expression of THSD7A mRNA (PMID 27188386)
- [NOG protein co-treated with p-Chloromercuribenzoic Acid co-treated with dorsomorphin co-treated with 4-(5-benzo(1,3)dioxol-5-yl-4-pyridin-2-yl-1H-imidazol-2-yl)benzamide] results in increased expression of THUMPD3 mRNA (PMID 27188386)
- [NOG protein co-treated with p-Chloromercuribenzoic Acid co-treated with dorsomorphin co-treated with 4-(5-benzo(1,3)dioxol-5-yl-4-pyridin-2-yl-1H-imidazol-2-yl)benzamide] results in increased expression of TKT mRNA (PMID 27188386)
